2-[2-(3,4-dihydroxyphenyl)ethenyl]-6-hydroxy-pyran-4-one (cpd24680) in ModelSEED biochemistry

formula C13H9O5, charge -1, mass 246.0; SMILES O=c1cc([O-])cc(/C=C/c2ccc(O)c(O)c2)o1; InChIKey SGJNQVTUYXCBKH-HNQUOIGGSA-M

Synonyms: hispidin

MetaCyc CPD-6989

Formed in:
- H+ + 2 Malonyl-CoA + Caffeoyl-CoA <=> 3 CoA + 2 CO2 + 2-[2-(3,4-dihydroxyphenyl)ethenyl]-6-hydroxy-pyran-4-one (rxn43245, EC 2.3.1.M47)
Consumed in:
- H2O2 + 2 2-[2-(3,4-dihydroxyphenyl)ethenyl]-6-hydroxy-pyran-4-one => 2 H2O + 3,14'-bihispidinyl (rxn45563)
- NADPH + O2 + H+ + 2-[2-(3,4-dihydroxyphenyl)ethenyl]-6-hydroxy-pyran-4-one => H2O + NADP + (E)-6-(3,4-dihydroxystyryl)-3,4-dihydroxy-2H-pyran-2-one (rxn45603)